EC 2.4.1.65: 3-galactosyl-N-acetylglucosaminide 4-alpha-L-fucosyltransferase (BRENDA) (part 3 of 4)
Reaction: GDP-beta-L-fucose + beta-D-galactosyl-(1->3)-N-acetyl-D-glucosaminyl-R = GDP + beta-D-galactosyl-(1->3)-[alpha-L-fucosyl-(1->4)]-N-acetyl-beta-D-glucosaminyl-R

Leonard, R.; Lhernould, S.; Carlue, M.; Fleurat, P.; Maftah, A.; Costa, G. Biochemical characterization of Silene alba alpha4-fucosyltransferase and Lewis a products (2005), Glycoconj. J., 22, 71-78.
Organisms: Silene latifolia subsp. alba
Protein: white campion
Substrates and products: GDP-fucose + Fuc-alpha-1,2Gal-beta-1,3GlcNAc-O-C6H5 -> GDP + Fuc-alpha-1,2Gal-beta-1,3(Fuc-alpha-1,4)GlcNAc-O-C6H5 (H-type 1 reaction); GDP-fucose + Fuc-alpha-1,2Gal-beta-1,4GlcNAc-O-C6H5 -> GDP + Fuc-alpha-1,2Gal-beta-1,3(Fuc-alpha-1,3)GlcNAc-O-C6H5 (H-type 2 reaction, hardly any activity); GDP-fucose + Gal-beta-1,3GlcNAc-beta-O-(CH2)7CH3 -> GDP + Gal-beta-1,3(Fuc-alpha-1,4)GlcNAc-beta-O-(CH2)7CH3 (type 1 reaction); GDP-fucose + Gal-beta-1,4GlcNAc-beta-O-(CH2)7CH3 -> GDP + Gal-beta-1,3(Fuc-alpha-1,3)GlcNAc-beta-O-(CH2)7CH3 (type 2 reaction, hardly any activity)
Metals and ions: Mg2+ (required for activity); Mn2+ (required for activity)
Activators (+): Phenylglyoxal (5 mM, FucT showed enhanced activity (114%)); Phenylglyoxal (5 mM, FucT shows enhanced activity (118%))
Inhibitors (-): 2,4,6-Trinitrobenzenesulfonate (5 mM, activity is decreased to 82%; 5 mM, activity is decreased to 86%); diethylpyrocarbonate (0.5 mM, activity is decreased to 11%; 0.5 mM, activity is decreased to 13%); ethylenediaminetetraacetic acid; the Silene alba alpha-4-FucT is insensitive to N-ethylmaleimide treatment (5 mM), in contrast to human FUT3; N-bromosuccinimide (0.5 mM, activity is decreased to 8%; 0.5 mM, activity is decreased to 9%); Zn2+
Specific activity: below 0.0000001, H-type 2 acceptor (Fuc-alpha-1,2Gal-beta-1,4GlcNAc-O-C6H5); below 0.0000001, type 2 acceptor (Gal-beta-1,4GlcNAc-beta-O-(CH2)7CH3); 0.000001 µmol/min/mg (old leaves); 0.000001 µmol/min/mg (sepal); 0.000002 µmol/min/mg (shoot); 0.000002 µmol/min/mg (old roots); 0.000002 µmol/min/mg (petal); 0.000015 µmol/min/mg (root); 0.000015 µmol/min/mg (pistill); 0.000026 µmol/min/mg (young leaves); 0.000039 µmol/min/mg (young roots); 0.000045 µmol/min/mg (H-type 1 acceptor (Fuc-alpha-1,2Gal-beta-1,3GlcNAc-O-C6H5)); 0.00005 µmol/min/mg (seedling); 0.000052 µmol/min/mg (type 1 acceptor (Gal-beta-1,3GlcNAc-beta-O-(CH2)7CH3)); 0.000067 µmol/min/mg (stamen); 0.000265 µmol/min/mg (H-type 1 acceptor (Fuc-alpha-1,2Gal-beta-1,3GlcNAc-O-C6H5)); 0.000312 µmol/min/mg (type 1 acceptor (Gal-beta-1,3GlcNAc-beta-O-(CH2)7CH3))
Localisation: Golgi membrane; soluble
Source tissue: leaf; petal; pistil; root; sepal; shoot; stamen
Molecular weight: above 100 kDa for the membrane-anchored enzyme, selective ultra-filtration; between 50 and 100 kDa for the soluble enzyme, selective ultra-filtration
pH optimum: 8
Temperature optimum: 45 °C
Temperature range: 25-50 °C
pI: above 10.0, membrane enzyme, isoelectric gel electrophoresis, chromatofocussing; 8.8 (soluble form, isoelectric gel electrophoresis, chromatofocusing); 8.9 (membrane enzyme, isoelectric gel electrophoresis, chromatofocusing)
Thermal stability: 45 °C (stable up to 45°C); 45 °C (the enzyme is stable up to 45°C)
Names used: alpha-4-fucosyltransferase; FucT

Ma, B.; Wang, G.; Palcic, M.M.; Hazes, B.; Taylor, D.E. C-terminal amino acids of Helicobacter pylori alpha1,3/4 fucosyltransferases determine type I and type II transfer (2003), J. Biol. Chem., 278, 21893-21900.
Organisms: Helicobacter pylori, Helicobacter pylori NCTC116639, Helicobacter pylori UA948
Protein: fucTa (Q9L8S4) (fucTa (Q9L8S4): chimeric FucT 11639(1-359)UA948(361-462); fucTa (Q9L8S4): chimeric FucT 11639(347CNDAHYSALH); fucTa (Q9L8S4): chimeric FucT UA948(1-360)11639(360-478); fucTa (Q9L8S4): chimeric FucT UA948(345DNPFIFC)) [Helicobacter pylori]; fucTa (Q9L8S4) [Helicobacter pylori NCTC116639, Helicobacter pylori UA948]
Substrates and products: GDP-fucose + Gal-beta-1,3-GlcNAc-O-(CH2)8CO2CH3 -> GDP + Gal-beta-1,3[alpha-fucosyl(1,4)]-GLCNAc-O-(CH2)8CO2CH3 (type 1 reaction, chimeric FucT 11639(347CNDAHYSALH)) [Helicobacter pylori, Helicobacter pylori NCTC116639, Helicobacter pylori UA948]; GDP-fucose + Gal-beta-1,3-GlcNAc-O-(CH2)8CO2CH3 -> GDP + Gal-beta-1,3[alpha-fucosyl(1,4)]-GLCNAc-O-(CH2)8CO2CH3 (type 1 reaction, chimeric FucT UA948(1-360)11639(360-478)) [Helicobacter pylori, Helicobacter pylori NCTC116639, Helicobacter pylori UA948]; GDP-fucose + Gal-beta-1,3-GlcNAc-O-(CH2)8CO2CH3 -> GDP + Gal-beta-1,3[alpha-fucosyl(1,4)]-GLCNAc-O-(CH2)8CO2CH3 (type 1 reaction, chimeric FucT UA948(345DNPFIFC)) [Helicobacter pylori, Helicobacter pylori NCTC116639, Helicobacter pylori UA948]; GDP-fucose + Gal-beta-1,3-GlcNAc-O-(CH2)8CO2CH3 -> GDP + Gal-beta-1,3[alpha-fucosyl(1,4)]-GLCNAc-O-(CH2)8CO2CH3 (type 1 reaction, strain UA948) [Helicobacter pylori, Helicobacter pylori NCTC116639, Helicobacter pylori UA948]; GDP-fucose + Gal-beta-1,4-GlcNAc-O-(CH2)8CO2CH3 -> GDP + Gal-beta-1,4[alpha-fucosyl(1,3)]-GLCNAc-O-(CH2)8CO2CH3 (type 2 reaction, chimeric FucT 11639(1-359)UA948(361-462)) [Helicobacter pylori, Helicobacter pylori NCTC116639, Helicobacter pylori UA948]; GDP-fucose + Gal-beta-1,4-GlcNAc-O-(CH2)8CO2CH3 -> GDP + Gal-beta-1,4[alpha-fucosyl(1,3)]-GLCNAc-O-(CH2)8CO2CH3 (type 2 reaction, chimeric FucT 11639(347CNDAHYSALH)) [Helicobacter pylori]; GDP-fucose + Gal-beta-1,4-GlcNAc-O-(CH2)8CO2CH3 -> GDP + Gal-beta-1,4[alpha-fucosyl(1,3)]-GLCNAc-O-(CH2)8CO2CH3 (type 2 reaction, chimeric FucT UA948(1-360)11639(360-478)) [Helicobacter pylori]; GDP-fucose + Gal-beta-1,4-GlcNAc-O-(CH2)8CO2CH3 -> GDP + Gal-beta-1,4[alpha-fucosyl(1,3)]-GLCNAc-O-(CH2)8CO2CH3 (type 2 reaction, chimeric FucT UA948(345DNPFIFC)) [Helicobacter pylori]; GDP-fucose + Gal-beta-1,4-GlcNAc-O-(CH2)8CO2CH3 -> GDP + Gal-beta-1,4[alpha-fucosyl(1,3)]-GLCNAc-O-(CH2)8CO2CH3 (type 2 reaction, strain NCTC116639) [Helicobacter pylori]; GDP-fucose + Gal-beta-1,4-GlcNAc-O-(CH2)8CO2CH3 -> GDP + Gal-beta-1,4[alpha-fucosyl(1,3)]-GLCNAc-O-(CH2)8CO2CH3 (type 2 reaction, strain UA948) [Helicobacter pylori]
KM: 0.0357 mM for GDP-fucose (with Gal-beta-1,3-GlcNAc-O-(CH2)8CO2CH3, strain UA948) [Helicobacter pylori]; 0.048 mM for GDP-fucose (with Gal-beta-1,4beta-GlcNAc-O-(CH2)8CO2CH3, wild type, strain NCTC116639) [Helicobacter pylori]; 0.0481 mM for GDP-fucose (with Gal-beta-1,4-GlcNAc-O-(CH2)8CO2CH3, chimeric FucT UA948(345DNPFIFC)) [Helicobacter pylori]; 0.0546 mM for GDP-fucose (with Gal-beta-1,3-GlcNAc-O-(CH2)8CO2CH3, chimeric FucT 11639(347CNDAHYSALH)) [Helicobacter pylori]; 0.0683 mM for GDP-fucose (with Gal-beta-1,4-GlcNAc-O-(CH2)8CO2CH3, strain UA948) [Helicobacter pylori]; 0.153 mM for GDP-fucose (with beta-Gal1,4-GlcNAc-O-(CH2)8CO2CH3, chimeric FucT 11639(1-359)UA948(361-462)) [Helicobacter pylori]; 0.17 mM for Gal-beta-1,4-GlcNAc-O-(CH2)8CO2CH3 (chimeric FucT UA948(345DNPFIFC)) [Helicobacter pylori]; 0.188 mM for GDP-fucose (with Gal-beta-1,3-GlcNAc-O-(CH2)8CO2CH3, chimeric FucT UA948(1-360)11639(360-478)) [Helicobacter pylori]; 0.213 mM for GDP-fucose (with Gal-beta-1,3-GlcNAc-O-(CH2)8CO2CH3, chimeric FucT UA948(345DNPFIFC)) [Helicobacter pylori]; 0.236 mM for GDP-fucose (with Gal-beta-1,4-GlcNAc-O-(CH2)8CO2CH3, chimeric FucT UA948(1-360)11639(360-478)) [Helicobacter pylori]; 0.244 mM for GDP-fucose (with Gal-beta-1,4-GlcNAc-O-(CH2)8CO2CH3, chimeric FucT 11639(347CNDAHYSALH)) [Helicobacter pylori]; 0.31 mM for Gal-beta-1,4-GlcNAc-O-(CH2)8CO2CH3 (wild type, strain NCTC116639) [Helicobacter pylori]; 0.7 mM for Gal-beta-1,4-GlcNAc-O-(CH2)8CO2CH3 (chimeric FucT 11639(1-359)UA948(361-462)) [Helicobacter pylori]; 1.2 mM for Gal-beta-1,4-GlcNAc-O-(CH2)8CO2CH3 (strain UA948) [Helicobacter pylori]; 1.3 mM for Gal-beta-1,4-GlcNAc-O-(CH2)8CO2CH3 (chimeric FucT UA948(1-360)11639(360-478)) [Helicobacter pylori]; 2.2 mM for Gal-beta-1,4-GlcNAc-O-(CH2)8CO2CH3 (chimeric FucT 11639(347CNDAHYSALH)) [Helicobacter pylori]; 8.4 mM for Gal-beta-1,3-GlcNAc-O-(CH2)8CO2CH3 (strain UA948) [Helicobacter pylori]; 9.7 mM for Gal-beta-1,3-GlcNAc-O-(CH2)8CO2CH3 (chimeric FucT UA948(1-360)11639(360-478)) [Helicobacter pylori]; 20.8 mM for Gal-beta-1,3-GlcNAc-O-(CH2)8CO2CH3 (chimeric FucT 11639(347CNDAHYSALH)) [Helicobacter pylori]; 22.7 mM for Gal-beta-1,3-GlcNAc-O-(CH2)8CO2CH3 (chimeric FucT UA948(345DNPFIFC)) [Helicobacter pylori]
Specific activity: 0.0163 µmol/min/mg (alpha 1,3 activity, wild type, strain NCTC116639) [Helicobacter pylori]; 0.0238 µmol/min/mg (alpha-1,3 activity, alpha-1,4 activity is one third of the alpha 1,3-activity) [Helicobacter pylori]
Molecular weight: 54600 Da (SDS-PAGE) [Helicobacter pylori]; 56000 Da (SDS-PAGE) [Helicobacter pylori]
Cloning: cloning of chimeric FucTs, expression in Escherichia coli HMS174DE3 cells [Helicobacter pylori]
Names used: alpha 1,3/4 fucosyltransferase [Helicobacter pylori]; FucT [Helicobacter pylori]

Morais, V.A.; Costa, J. Stable expression of recombinant human alpha3/4 fucosyltransferase III in Spodoptera frugiperda Sf9 cells (2003), J. Biotechnol., 106, 69-75.
Organisms: Homo sapiens
Substrates and products: GDP-fucose + Gal-beta-1,3GlcNAc-O-(CH2)3NHCO(CH2)5NH-biotin -> GDP + Gal-beta-1,3(Fuc-alpha-1,4)GlcNAc-O-(CH2)3NHCO(CH2)5NH-biotin
Localisation: soluble
Cloning: expression in Spodoptera frugiperda SF-9 cells, the secreted activity SFT3 increases until the 6th day of culture when it reaches the value 1.9 mU x 10e-6 cells and 13.4 mg/l, whereas only 5% of activity is retained inside the cells
Application: molecular biology (the stable system using the expression vector pIB/Vf-His-TOPO constitutes an advance for the large scale expression of glycosyltransferases and possibly other glycoproteins in insect cells)
Names used: alpha-3/4 fucosyltransferase; FT3; SFT3 (secretory soluble form of FT3)

Guo, P.; Zhang, Y.; Zhang, X.Y.; Chen, H.L.; Wang, H.; Narimatsu, H. Analysis of lewis antigens on cell surface and alpha1,3 fucosyltransferase subtypes in H7721 human hepatocarcinoma cells (2003), J. Exp. Clin. Cancer Res., 22, 135-139.
Organisms: Homo sapiens
Natural substrates and products: GDP-L-fucose + Lewis antigen; comment, then products: on the cell surface of hepatocarcinoma cells H7721 GDP + fucosylated Lewis antigen
Substrates and products: GDP-L-fucose + Lewis antigen on the cell surface of hepatocarcinoma cells H7721; products: GDP + fucosylated Lewis antigen; GDP-L-fucose + Lewis antigen the enzyme, especially subtype FucT VI, is responsible for alpha-1,3-fucosylation in the synthesis of Lewis antigens Lex, SLex, and SDLex on the cell surface consist of sialylated or nonsialylated N-acetyllactosamine located on the outer chains of the glycan moieties of glycolipids or the O-linked glycans of glycoproteins, the isozymes prefer sialylated, alphaFucT III, V, VI, and VII, or nonsialylated, alphaFucT IV and IX, N-acetyllactosamine; products: GDP + fucosylated Lewis antigen
Source tissue: H-7721 cell hepatocarcinoma cell, expression levels of alpha1,3FucT enzyme types in descending order: alphaFucT IV, III, VI, VI, VII, and IX; hepatoma cell
Names used: alpha1,3 fucosyltransferase; alpha1,3/1,4FucT III; alpha1,3FucT IV; alpha1,3FucT IX; alpha1,3FucT V; alpha1,3FucT VI; alpha1,3FucT VII; alphaFucT
Organism: at least 6 alpha1,3FucT enzymes III-VII and IX, alpha1,3/1,4FucT III is a bifunctional enzyme

Bengtson, P.; Lundblad, A.; Larson, G.; Pahlsson, P. Polymorphonuclear leukocytes from individuals carrying the G329A mutation in the alpha 1,3-fucosyltransferase VII gene (FUT7) roll on E- and P-selectins (2002), J. Immunol., 169, 3940-3946.
Organisms: Homo sapiens
Natural substrates and products: the enzyme is involved in the biosynthesis of the sialyl Lewis x, i.e. Lex, epitope on leukocytes, which has been identified as an important component of leukocyte ligands for E- and P-selectin
Source tissue: leukocyte; determination of expression levels in wild-type and R110Q mutant leukocytes
Variants: R110Q (naturally occurring missense mutation in the FUT7 gene, the mutation abolishes FUT7 enzyme activity and synthesis of E-selectin binding ligands on leukocytes, and increases the expression of FUT4, the mutant shows unaltered synthesis of P-selectin binding ligand, overview)
Names used: alpha 1,3-fucosyltransferase VII; FUT7

Dabrowska, A.; Baczynska, D.; Widerak, K.; Laskowska, A.; Ugorski, M. Promoter analysis of the human alpha1,3/4-fucosyltransferase gene (FUT III) (2005), Biochim. Biophys. Acta, 1731, 66-73.
Organisms: Homo sapiens
Natural substrates and products: the strong correlation between the promoter activity of the FUT III gene and the high expression of sialyl Le(a) observed in different colon carcinoma cell lines seems to conform the important regulatory role of FUT3 in the synthesis of sialyl Le(a)
Source tissue: colonic cancer cell
Names used: FUT III

Rabbani, S.; Miksa, V.; Wipf, B.; Ernst, B. Molecular cloning and functional expression of a novel Helicobacter pylori alpha-1,4 fucosyltransferase (2005), Glycobiology, 15, 1076-1083.
Organisms: Helicobacter pylori
Protein: fucTIII (Q6ST35)
Substrates and products: GDP-beta-L-fucose + Gal-beta-(1->3)-GlcNAc-beta-O-(CH2)8COOCH3 -> GDP + Gal-beta-(1->3)-[Fuc-alpha-(1->4)]-GlcNAc-beta-O-(CH2)8COOCH3; GDP-beta-L-fucose + Galbeta-1,3GlcNAc-R -> ?; GDP-beta-L-fucose + Galbeta1,3GlcNAc-O(CH2)8CO2CH3 -> ?; GDP-beta-L-fucose + NeuAcalpha1-3Galbeta1-3GlcNAc-beta-O-(CH2)8COOCH3 -> ?; GDP-beta-L-fucose + Siaalpha-2,3Galbeta-1,3GlcNAc-R -> ?
Inhibitors (-): NEM (10 mM, 90% inhibition)
KM: 0.00573 mM for GDP-beta-L-fucose (37°C, pH 6.5); 0.111 mM for Siaalpha-2,3Galbeta-1,3GlcNAc-R (37°C, pH 6.5); 0.114 mM for Galbeta-1,3GlcNAc-R (37°C, pH 6.5)
kcat: 3.13 s-1 for GDP-beta-L-fucose (37°C, pH 6.5); 3.947 s-1 for GDP-beta-L-fucose (37°C, pH 6.5); 8.1 s-1 for Galbeta-(1-3)-GlcNAc-O-(CH2)8COOCH3 (37°C, pH 6.5); 26.12 s-1 for Galbeta-(1-3)-GlcNAc-O-(CH2)8COOCH3 (37°C, pH 6.5); 34.33 s-1 for NeuAcalpha1-3Galbeta1-3GlcNAc-beta-O-(CH2)8COOCH3 (37°C, pH 6.5)
Subunits: x * 64500, SDS-PAGE; x * 50502, SDS-PAGE
Molecular weight: 50502 Da (x * 50502, SDS-PAGE); 64500 Da (x * 64500, SDS-PAGE)
Temperature optimum: 37-42 °C
Temperature range: 25-50 °C (25°C: 70% of maximal activity, 50°C: about 60% of maximal activity)
Storage: -70°C, recombinant enzyme is stable for several months in cacodylate buffer containing; 10% glycerol.
Cloning: expression in Escherichia coli
Purification: recombinant
Application: synthesis (the enzyme possesses a broad tolerance toward nonnatural type I acceptor substrate analogs and therefore represents a valuable tool for the chemoenzymatic synthesis of Lewis A, sialyl Lewis A as well as mimetics thereof)
Names used: alpha-1,4 fucosyltransferase

Escrevente, C.; Machado, E.; Brito, C.; Reis, C.A.; Stoeck, A.; Runz, S.; Marme, A.; Altevogt, P.; Costa, J. Different expression levels of alpha3/4 fucosyltransferases and Lewis determinants in ovarian carcinoma tissues and cell lines (2006), Int. J. Oncol., 29, 557-566.
Organisms: Homo sapiens
Source tissue: ovarian carcinoma cell line
Names used: alpha3/4 fucosyltransferases; FUT3

Ma, B.; Audette, G.F.; Lin, S.; Palcic, M.M.; Hazes, B.; Taylor, D.E. Purification, kinetic characterization, and mapping of the minimal catalytic domain and the key polar goups of Helicobacter pylori alpha-(1,3/1,4)-fucosyltransferases (2006), J. Biol. Chem., 281, 6385-6394.
Organisms: Helicobacter pylori, Helicobacter pylori UA948, Helicobacter pylori NCTC11639
Protein: UA948 [Helicobacter pylori, Helicobacter pylori UA948]
Substrates and products: GDP-beta-L-fucose + 3-sulfo-Galbeta1,3GlcNAc -> ? (40% of the activity with Galbeta1,3GlcNAc) [Helicobacter pylori, Helicobacter pylori NCTC11639, Helicobacter pylori UA948]; GDP-beta-L-fucose + Fucalpha1,2Galbeta1,3GlcNAc -> ? (34% of the activity with Galbeta1,3GlcNAc) [Helicobacter pylori, Helicobacter pylori NCTC11639, Helicobacter pylori UA948]; GDP-beta-L-fucose + Galbeta1,3GlcNAc -> ? [Helicobacter pylori, Helicobacter pylori NCTC11639, Helicobacter pylori UA948]; GDP-beta-L-fucose + Galbeta1,3GlcNAc-O(CH2)8CO2CH3 -> ? [Helicobacter pylori, Helicobacter pylori NCTC11639, Helicobacter pylori UA948]; the enzyme shows alpha1,3- and alpha1,4-fucosyltransferase activity [Helicobacter pylori, Helicobacter pylori NCTC11639, Helicobacter pylori UA948]
KM: 0.0119 mM for GDP-beta-L-fucose (cosubstrate: Galbeta1,3GlcNAc-O(CH2)8CO2CH3, truncated enzyme UA948(1-428)) [Helicobacter pylori]; 0.0337 mM for GDP-beta-L-fucose (cosubstrate: Galbeta1,3GlcNAc-O(CH2)8CO2CH3, full-length enzyme) [Helicobacter pylori]; 5.7 mM for Galbeta1,3GlcNAc-O(CH2)8CO2CH3 (truncated enzyme UA948(1-428)) [Helicobacter pylori]; 13.3 mM for Galbeta1,3GlcNAc-O(CH2)8CO2CH3 (full-length enzyme) [Helicobacter pylori]
kcat: 1.1 s-1 for GDP-beta-L-fucose (cosubstrate: Galbeta1,3GlcNAc-O(CH2)8CO2CH3, truncated enzyme UA948(1-428)) [Helicobacter pylori]; 1.1 s-1 for Galbeta1,3GlcNAc-O(CH2)8CO2CH3 (truncated enzyme UA948(1-428)) [Helicobacter pylori]
Variants: with full length UA948FucT, only 20% of total enzyme activities are localized in the soluble fraction. For UA948(1-428), this increases to 47%, respectively, indicating that truncation of the C-terminal putative alpha-helices increases FucT solubility. UA948(1-364), a mutant with the entire heptad repeat region removed, exhibits extremely low levels of enzyme activity. This indicates that the heptad repeat region is essential for enzyme activity. Construct UA948(1-371) has little enzyme activity. UA948(10-434) and UA948(1-434) completely lose activity [Helicobacter pylori]
Subunits: 51200, UA948FucT(1-428), calculated from sequence [Helicobacter pylori]
Molecular weight: 51200 Da (51200, UA948FucT(1-428), calculated from sequence) [Helicobacter pylori]
Storage: -80°C, 3 months, lyophilized UA948FucT(1-428) loses 23% of its activity [Helicobacter pylori]; most stable at -80°C with or without glycerol supplementation [Helicobacter pylori]
Cloning: full-length and each truncated FucT (DELTAFucT) are expressed in Escherichia coli HMS174DE3 [Helicobacter pylori]
Purification: UA948FucT(1-428) with a His6 tag at the C terminus is purified [Helicobacter pylori]
Names used: alpha-(1,3/1,4)-fucosyltransferase [Helicobacter pylori]; alpha-(1,3/1,4)-FucT [Helicobacter pylori]; UA948FucT [Helicobacter pylori]

Khaled, A.; Piotrowska, O.; Dominiak, K.; Auge, C. Exploring specificity of glycosyltransferases: synthesis of new sugar nucleotide related molecules as putative donor substrates (2008), Carbohydr. Res., 343, 167-178.
Organisms: Homo sapiens
Substrates and products: GDP-beta-L-fucose + beta-D-Galp-(1,3)-beta-D-GlcNAcp-O-(CH2)6-NH-dansyl -> GDP + beta-D-Galp-(1,3)[alpha-L-Fuc-(1,4)]-beta-D-GlcNAcp-O-(CH2)6-NH-dansyl; FucT-III catalyzes the transfer of fucose onto position-4 or position-3 of the N-acetylglucosamine unit of disaccharides beta-D-Galp-(1,3)-beta-D-GlcpNAc or beta-D-Galp-(1,4)-beta-D-GlcpNAc, respectively. FucT-III is an inverting enzyme
Metals and ions: Mn2+ (absolutely required)
Inhibitors (-): 9-(5'-O-[(alpha,beta-L-fucopyranosyl)oxycarbonylaminosulfonyl]-beta-D-ribofuranosyl)-guanine (poor competitive inhibition)
IC50: 20 mM for 9-(5'-O-[(alpha,beta-L-fucopyranosyl)oxycarbonylaminosulfonyl]-beta-D-ribofuranosyl)-guanine
pH optimum: 6 (assay at)
Temperature optimum: 37 °C (assay at)
Names used: alpha-(1-3/4)-fucosyltransferase; FucT-III; GDP-Fuc: beta-D-Galp-(1-3/4)-beta-D-GlcpNAc-(1-4'/3')-alpha-fucosyltransferase

Shetterly, S.; Jost, F.; Watson, S.R.; Knegtel, R.; Macher, B.A.; Holmes, E.H. Site-specific fucosylation of sialylated polylactosamines by alpha1,3/4-fucosyltransferases-V and -VI is defined by amino acids near the N terminus of the catalytic domain (2007), J. Biol. Chem., 282, 24882-24892.
Organisms: Homo sapiens
Natural substrates and products: GDP-beta-L-fucose + NeuAcalpha2-3Galbeta1-4Glc-NAcbeta1-3Galbeta1-4GlcNAcbeta1-3Galbeta1-4Glcbeta1-ceramide -> ? (the enzyme catalyzes the fucose transfer from GDP-fucose to GlcNAc residues of the sialylated polylactosamine acceptor leading to two isomeric monofucosyl antigens, VIM2 and sialyl-Lex)
Substrates and products: GDP-beta-L-fucose + NeuAcalpha2-3Galbeta1-4Glc-NAcbeta1-3Galbeta1-4GlcNAcbeta1-3Galbeta1-4Glcbeta1-ceramide -> GDP + NeuAcalpha2-3Galbeta1-4[Fucalpha1-3]Glc-NAcbeta1-3Galbeta1-4GlcNAcbeta1-3Galbeta1-4Glcbeta1-ceramide (the enzyme catalyzes the fucose transfer from GDP-fucose to GlcNAc residues of the sialylated polylactosamine acceptor leading to two isomeric monofucosyl antigens, VIM2 and sialyl-Lex; product: i.e. sialyl-Lex, main product of FucT-VI); GDP-beta-L-fucose + NeuAcalpha2-3Galbeta1-4Glc-NAcbeta1-3Galbeta1-4GlcNAcbeta1-3Galbeta1-4Glcbeta1-ceramide -> GDP + NeuAcalpha2-3Galbeta1-4[Fucalpha1-3]Glc-NAcbeta1-3Galbeta1-4GlcNAcbeta1-3Galbeta1-4Glcbeta1-ceramide (the enzyme catalyzes the fucose transfer from GDP-fucose to GlcNAc residues of the sialylated polylactosamine acceptor leading to two isomeric monofucosyl antigens, VIM2 and sialyl-Lex; product: i.e. VIM2, main product of FucT-V); FucT-III and FucT-V catalyze fucose transfer to Galbeta1-3GlcNAc chain acceptors in an alpha1,4-linkage, these two enzymes have distinct site-specific fucosylation properties, site-specific fucosylation is defined within a 40-amino acid segment containing 8 amino acid differences between the two enzymes, FucT-VI has about 12fold higher activity compared with FucT-V with the Trp124/Arg110 site in the enzymes being responsible primarily for this activity difference, substrate specificities of wild-type and mutant enzymes, overview
Metals and ions: Mn2+
Specific activity: relative activities of wild-type and mutant enzymes, overview
Variants: D125E (site-directed mutagenesis of FucT-V, the mutant activity is similar to the wild-type enzyme activity); E111D (site-directed mutagenesis of FucT-VI, the mutant activity is similar to the wild-type enzyme activity); I126V (site-directed mutagenesis of FucT-V, the mutant activity is similar to the wild-type enzyme activity); K73T (site-directed mutagenesis of FucT-VI, the mutant shows increased activity compared to the wild-type enzyme); K73T/E111D (site-directed mutagenesis of FucT-VI, the mutant shows increased activity compared to the wild-type enzyme); K73T/I75V/T87A (insertion mutagenesis of FucT-VI, the mutant shows altered substrate specificity compared to the wild-type enzyme); K73T/R110W (site-directed mutagenesis of FucT-VI, the mutant shows increased activity compared to the wild-type enzyme); K73T/R110W/E111D/V112I (site-directed mutagenesis of FucT-VI, the mutant shows increased activity compared to the wild-type enzyme); K97S (site-directed mutagenesis of FucT-VI, the mutant activity is similar to the wild-type enzyme activity); construction of several chimeric mutants by domain swappig, overview; R110W (site-directed mutagenesis of FucT-VI, the mutant shows increased activity compared to the wild-type enzyme); R110W/E111D/V112I (site-directed mutagenesis of FucT-VI, the mutant shows increased activity compared to the wild-type enzyme); R96S (site-directed mutagenesis of FucT-VI, the mutant activity is similar to the wild-type enzyme activity); S110R (site-directed mutagenesis of FucT-V, the mutant activity is similar to the wild-type enzyme activity); S111K (site-directed mutagenesis of FucT-V, the mutant activity is similar to the wild-type enzyme activity); T87K (site-directed mutagenesis of FucT-V, the mutant shows decreased activity compared to the wild-type enzyme); T87K/D125E (site-directed mutagenesis of FucT-V, the mutant shows decreased activity compared to the wild-type enzyme); T87K/V89I/A101T (insertion mutagenesis of FucT-V, the mutant shows altered substrate specificity compared to the wild-type enzyme); T87K/W124R (site-directed mutagenesis of FucT-V, the mutant shows decreased activity compared to the wild-type enzyme); T87K/W124R/D125E/I126V (site-directed mutagenesis of FucT-V, the mutant shows decreased activity compared to the wild-type enzyme); V112I (site-directed mutagenesis of FucT-VI, the mutant activity is similar to the wild-type enzyme activity); W124R (site-directed mutagenesis of FucT-V, the mutant shows decreased activity compared to the wild-type enzyme); W124R/D125E/I126V (site-directed mutagenesis of FucT-V, the mutant shows decreased activity compared to the wild-type enzyme)
pH optimum: 6.5 (assay at)
Temperature optimum: 37 °C (assay at)
Cloning: expression of wild-type and mutant enzyme in COS-7 cells
Names used: alpha1,3/4-fucosyltransferases-V and -VI; FucT-V; FucT-VI

Lin, C.H.; Lin, C.W.; Khoo, K.H. Proteomic identification of specific glycosyltransferases functionally implicated for the biosynthesis of a targeted glyco-epitope (2008), Proteomics, 8, 475-483.
Organisms: Homo sapiens
Protein: FUT3 (P21217), FUT6 (P51993) (FUT3 (P21217): FucT3; FUT6 (P51993): FucT6)
Substrates and products: FucT3 and FucT5 possess alpha1,4FucT activity to fucosylate type 1 chains, but FucT3, as well as FucT6, account also for alpha3-fucosylation of type 2 chain in Colo205. FucT3 alone is responsible for synthesizing Lea and (sialyl) Lewis a, (sialyl)Galb1-(Fucalpha1-4)3GlcNAcbeta-(s)Lea in Colo205; FucT3 and FucT5 possess alpha1,4FucT activity to fucosylate type 1 chains, but FucT3, as well as FucT6, account also for alpha3-fucosylation of type 2 chain in Colo205. FucT3 alone is responsible for synthesizing Lea and (sialyl) Lewis a, (sialyl)Galbeta1-(Fucalpha1-4)3GlcNAcbeta-(s)Lea in Colo205
Localisation: Golgi membrane
Source tissue: Colo-205 cell
Purification: native enzyme by preparation of microsome and Golgi membrane fractions, ultracentrifugation, and affinity chromatography
Names used: alpha3/4FucT

Tefsen, B.; van Stijn, C.M.; van den Broek, M.; Kalay, H.; Knol, J.C.; Jimenez, C.R.; van Die, I. Chemoenzymatic synthesis of multivalent neoglycoconjugates carrying the helminth glycan antigen LDNF (2009), Carbohydr. Res., 344, 1501-1507.
Organisms: Homo sapiens
Substrates and products: GDP-L-fucose + Fuc-alpha1-2Galbeta1-4GlcNAc-octyl -> GDP + ?; GDP-L-fucose + Galbeta1-4GlcNAc-4-nitrophenyl -> GDP + ?; GDP-L-fucose + GalNAcbeta1-4GlcNAc-diaminopimelyl -> GDP + ?; GDP-L-fucose + GalNAcbeta1-4GlcNAc-octyl -> GDP + ? (shows the highest catalytic activity as an acceptor substrate)
KM: 0.14 mM for Fuc-alpha1-2Galbeta1-4GlcNAc-octyl; 0.27 mM for GalNAcbeta1-4GlcNAc-octyl; 3.6 mM for Galbeta1-4GlcNAc-4-nitrophenyl; 3.8 mM for GalNAcbeta1-4GlcNAc-diaminopimelyl
Function: physiological function (role in synthesis of parasitic GalNAc beta1-4(Fuc alpha1-3)GlcNAc beta-R antigen)
Storage: -80°C, several months
Cloning: plasmid ProtA-FucT-VI, encoding a soluble chimaeric protein consisting of a part of protein A fused to the catalytic domain of FucT-VI, transfected into Cos-7 cells
Names used: alpha1,3-fucosyltransferase VI; FucT-VI

Fagerberg, D.; Angstroem, J.; Halim, A.; Hultberg, A.; Rakhimova, L.; Hammarstroem, L.; Boren, T.; Teneberg, S. Novel Leb-like Helicobacter pylori-binding glycosphingolipid created by the expression of human alpha-1,3/4-fucosyltransferase in FVB/N mouse stomach (2009), Glycobiology, 19, 182-191.
Organisms: Homo sapiens
Function: physiological function (Helicobacter pylori-binding glycosphingolipid isolated from stomach of transgenic alpha-1,3/4-fucosyltransferase-expressing mice as a Fucalpha2Galbeta3 (Fucalpha4)GalNAcbeta4Galbeta4Glcbeta1Cer, i.e. a Leb-like glycosphingolipid on a ganglio core structure. Two other glycosphingolipids are isolated from the mouse stomach epithelium that are found to be nonbinding with regard to Helicobacter pylori, which is a pentaglycosylceramide, GalNAcbeta3Galalpha3(Fucalpha2)Galbeta4Glcbeta1Cer, in which the isoglobo tetrasaccharide is combined with Fucalpha2 to yield an isoglobotetraosylceramide with an internal blood group B determinant. The second one is an elongated fucosyl-gangliotetraosylceramide, GalNAcbeta3(Fucalpha2)Galbeta3GalNAcbeta4Galbeta4Glcbeta1Cer)
Cloning: expression of alpha-1,3/4-fucosyltransferase in the gastric pit cell lineage of FVB/N transgenic mice
Names used: alpha-1,3/4-fucosyltransferase

Carvalho, A.; Harduin-Lepers, A.; Magalhaes, A.; Machado, E.; Mendes, N.; Costa, L.; Matthiesen, R.; Almeida, R.; Costa, J.; Reis, C. Differential expression of alpha-2,3-sialyltransferases and alpha-1,3/4-fucosyltransferases regulates the levels of sialyl Lewis a and sialyl Lewis x in gastrointestinal carcinoma cells (2010), Int. J. Biochem. Cell Biol., 42, 80-89.
Organisms: Homo sapiens
Substrates and products: Fucalpha(1-2)Galbeta(1-3)GlcNAcbeta(1-)(CH2)3-NHCO-(CH2)5-NH-biotin + GDP-L-fucose -> Fucalpha(1-2)Galbeta(1-3)[Fucalpha(1-4)]GlcNAcbeta(1-)(CH2)3-NHCO-(CH2)5-NH-biotin + GDP; Fucalpha(1-2)Galbeta(1-4)GlcNAcbeta(1-)(CH2)3-NHCO-(CH2)5-NH-biotin + GDP-L-fucose -> Fucalpha(1-2)Galbeta(1-4)[Fucalpha(1-3)]GlcNAcbeta(1-)(CH2)3-NHCO-(CH2)5-NH-biotin + GDP; Galbeta(1-3)GlcNAcbeta(1-)(CH2)3-NHCO-(CH2)5-NH-biotin + GDP-L-fucose -> Galbeta(1-3)[Fucalpha(1-4)]GlcNAcbeta(1-)(CH2)3-NHCO-(CH2)5-NH-biotin + GDP; Galbeta(1-4)GlcNAcbeta(1-)(CH2)3-NHCO-(CH2)5-NH-biotin + GDP-L-fucose -> Galbeta(1-4)[Fucalpha(1-3)]GlcNAcbeta(1-)(CH2)3-NHCO-(CH2)5-NH-biotin + GDP; GDP-beta-L-fucose + Fucalpha(1->2)Galbeta(1->3)GlcNAc-(CH2)3-NHCO-(CH2)5-NH-biotin -> ?; GDP-beta-L-fucose + Fucalpha1,2Galbeta(1->4)GlcNAc-(CH2)3-NHCO-(CH2)5-NH-biotin -> ?; GDP-beta-L-fucose + Galbeta(1->3)GlcNAc-(CH2)3-NHCO-(CH2)5-NH-biotin -> ?; GDP-beta-L-fucose + Galbeta(1->4)GlcNAc-(CH2)3-NHCO-(CH2)5-NH-biotin -> ?; GDP-beta-L-fucose + NeuAcalpha(2->3)Galbeta(1->3)GlcNAc-(CH2)3-NHCO-(CH2)5-NH-biotin -> ?; GDP-beta-L-fucose + NeuAcalpha(2->3)Galbeta(1->4)GlcNAc-(CH2)3-NHCO-(CH2)5-NH-biotin -> ?; FUT6 can synthesize sialyl Lewis x in KATO III cells whereas FUT5 is most likely responsible for the synthesis of this epitope in HT29 and MKN45 cells. FUT3 and to a lower extent FUT5 have the capability to synthesize sialyl Lewis a; the enzyme transfers fucose from the GDP-fucose donor onto different glycoconjugate acceptors, such as, glycoproteins, glycolipids and oligosaccharides. Isoforms FUT3 to FUT7 and FUT9 to FUT11 belong to the group of alpha1,3/4-fucosyltransferases. FUT3 predominantly exhibits alpha1,4-fucosyltransferase activity synthesizing Lewis a, NeuAcalpha2,3Galbeta(1->3)[Fucalpha(1->4)]GlcNAc-R and Lewis b, and a minor alpha1,3-FUT activity, synthesizing Lewis x, sialyl Lewis x and Lewis y. FUT5 and FUT6 synthesize Lewis x and NeuAcalpha2,3Galbeta(1->4)[Fucalpha(1->3)]GlcNAc-R. FUT7 is an alpha1,3-FUT that synthesizes only sialyl Lewis x. FUT4 and FUT9 produce Lewis x and Lewis y. FUT10 and FUt11 exhibit alpha1,3-fucosyltransferase activity; NeuAcalpha(2-3)Galbeta(1-3)GlcNAcbeta(1-)(CH2)3-NHCO-(CH2)5-NH-biotin + GDP-L-fucose -> NeuAcalpha(2-3)Galbeta(1-3)[Fucalpha(1-4)]GlcNAcbeta(1-)(CH2)3-NHCO-(CH2)5-NH-biotin + GDP; NeuAcalpha(2-3)Galbeta(1-4)GlcNAcbeta(1-)(CH2)3-NHCO-(CH2)5-NH-biotin + GDP-L-fucose -> NeuAcalpha(2-3)Galbeta(1-4)[Fucalpha(1-3)]GlcNAcbeta(1-)(CH2)3-NHCO-(CH2)5-NH-biotin + GDP
Function: physiological function (final glycosylation step in sialyl Lewis x and sialyl Lewis a biosynthesis in MKN45 cell line is associated to FUT5, which efficiently fucosylates sialyl Lewis precursors on glycoproteins); physiological function (fucosyltransferases are responsible for the synthesis of sialyl Lewis a and sialyl Lewis x in gastrointestinal cell lines)
Expression: down-regulated (decrease in FUT4 transcript levels in MKN45 confluent cells); up-regulated (increase in mRNA levels of FUT5 and FUT6 in MKN45 confluent cells)
Source tissue: AGS cell; AGS cell (low expression of FUT1-6 and FUT9, highest expression of FUT10, FUT11 is absent); gastrointestinal cancer cell; GP-202 cell; HT-29 cell; HT-29 cell (very low expression of FUT1, FUT3, FUT6 and FUT9, low expression of FUT2, FUT5 and FUT10, higher expression of FUT4, highest expression of FUT11); IPA-220 cell; KATO-III cell; KATO-III cell (very low expression of FUT1, low expression of FUT2, higher expression of FUT4-6, highest expression of FUT3 and FUT10-11); MKN-45 cell; MKN-45 cell (very low expression of FUT1, FUT5 and FUT6, low expression of FUT2, higher expression of FUT9-11, FUT3 is absent, highest expression of FUT4); low expression of FUT1-6 and FUT9 in GP-202 cells, but highest expression of FUT10 and FUT11. Very low expression of FUT1 in IPA-220 cells, low expression of FUT2, higher expression of FUT3-4, FUT6 and FUT10-11, highest expression of FUT5 and FUT9
Names used: alpha-1,3/4-fucosyltransferase; alpha1,3/4-fucosyltransferase; alpha1,3/4-FUT; FucT III (isoform); FucT V (isoform); FucT VI (isoform); FUT10; FUT11; FUT3; FUT3 (isoform); FUT4; FUT5; FUT5 (isoform); FUT6; FUT6 (isoform); FUT7; Fut9